Ageing, oxidative stress and cancer: paradigms in parallax
Ageing, oxidative stress and cancer: paradigms in parallax. Christopher C. Benz, et al. Nat Rev Cancer. ;8(11):875-879. PMC2603471, Figure 1

Top-scoring gene networks, which are determined by ingenuity Pathways systems analysis of age and oxidative stress gene signatures in oestrogen receptor (ER)-positive breast cancers, commonly identify tumour necrosis factor (TNF) and transforming growth factor-β (TGFβ) pathway nodes. Ariadne Pathway studio was used to identify the respective TNF- and TGFβ- regulated (direct or indirect) targets from the 126-gene age signature (a) and the 62-gene oxidant–oestrogen+ER signature (intersection of oestrogen- and ER-regulated signature and oxidant-stressed signature; b). Regulatory directions were determined from primary references provided by Pathway studio, with positive (+) regulatory directions denoted by arrow-heads and negative regulatory directions denoted by bars (lines without either arrowheads or bars indicate ambiguous regulatory direction). Unigene symbols in red ovals indicate signature genes that are upregulated by oxidative stress or in early-onset breast cancer; those in green ovals indicate signature genes that are downregulated by oxidative stress or in early-onset breast cancer. At least 75% of the signature genes that have been shown to be regulated by TNF and TGFβ (a, b) contain nuclear factor κB (NFκB) or AP1 consensus element binding sites within their proximal promoters, as determined by EZRetrieve and TFSEARCH– (see TFSEARCH in Further information). ABCC3, ATP-binding cassette 3; ANG, angiogenin; AREG, amphiregulin; CDC2, cell division cycle 2; CLDN1, claudin 1; CTGF, connective tissue growth factor; CXCR4, chemokine (C-X-C motif) receptor 4; CXCL13, chemokine (C-X-C motif) ligand 13; CYP1A1, cytochrome P450 1A1; EGR1, early growth response 1; DAB2, disabled homologue 2; EFNA1, ephrin A1; ESR1, oestrogen receptor 1; GAL, galanin prepropeptide; IGFBP5, insulin-like growth factor binding protein 5; ITPR1, inositol 1,4,5-triphosphate receptor 1; KRT17, kera-tin 17; LAMC2, laminin-γ 2; LCN2, lipocalin 2; LEF1, lymphoid enhancer-binding factor 1; LRP2, low density lipoprotein-related protein 2; MMP9, matrix metalloproteinase 9; PLN, phospholamban; PLIN, perilipin; PTHLH, parathyroid hormone-like hormone; PTGES, prostaglandin E synthase; SERPINA1, serpin peptidase inhibitor 1; SOD3, superoxide dismutase 3; TAGLN, transgelin; TNC, tenascin C; TNFSF10, tumour necrosis factor (ligand) superfamily 10.

Automatic matches of the figure's words to Homo sapiens gene names (unchecked): LCN2, SOD3, PTGES, IGFBP5, KRT17, TNFSF10, TNF, PEG3, TGFB1, PTHLH, MMP9, BCL2, ABCC3, CXCL13, CXCR4, LRP2, GAL, DAB2, PLN, AREG, TAGLN, TNC, LAMC2
